Target: BRAP
Organism: Homo sapiens
Identifier: Q7Z569
Protein name: BRCA1-associated protein

Regulation collected from pathway and interaction resources:
1. BRAP (BRCA1-associated protein) inhibits BRAP [BioGRID, HINT, HPRD, Lit-BM-17, SIGNOR; PMID 23554956, 14724641, 25820252, 23105109]
2. HRAS (GTPase HRas) activates BRAP [HPRD, KEGG, SPIKE; PMID 14724641, 17145710]
3. BIRC6+RPS27A complex activates BRAP [SIGNOR; PMID 34199813]
4. BIRC6+UBA52 complex activates BRAP [SIGNOR; PMID 34199813]
5. BIRC6+UBB complex activates BRAP [SIGNOR; PMID 34199813]
6. BIRC6+UBC complex activates BRAP [SIGNOR; PMID 34199813]
7. RPS27A+UBE2A complex activates BRAP [SIGNOR; PMID 34199813]
8. RPS27A+UBE2B complex activates BRAP [SIGNOR; PMID 34199813]
9. RPS27A+UBE2C complex activates BRAP [SIGNOR; PMID 34199813]
10. RPS27A+UBE2D1 complex activates BRAP [SIGNOR; PMID 34199813]
11. RPS27A+UBE2D2 complex activates BRAP [SIGNOR; PMID 34199813]
12. RPS27A+UBE2D3 complex activates BRAP [SIGNOR; PMID 34199813]
13. RPS27A+UBE2D4 complex activates BRAP [SIGNOR; PMID 34199813]
14. RPS27A+UBE2E1 complex activates BRAP [SIGNOR; PMID 34199813]
15. RPS27A+UBE2E2 complex activates BRAP [SIGNOR; PMID 34199813]
16. RPS27A+UBE2E3 complex activates BRAP [SIGNOR; PMID 34199813]
17. RPS27A+UBE2G1 complex activates BRAP [SIGNOR; PMID 34199813]
18. RPS27A+UBE2G2 complex activates BRAP [SIGNOR; PMID 34199813]
19. RPS27A+UBE2H complex activates BRAP [SIGNOR; PMID 34199813]
20. RPS27A+UBE2I complex activates BRAP [SIGNOR; PMID 34199813]
21. RPS27A+UBE2J1 complex activates BRAP [SIGNOR; PMID 34199813]
22. RPS27A+UBE2J2 complex activates BRAP [SIGNOR; PMID 34199813]
23. RPS27A+UBE2K complex activates BRAP [SIGNOR; PMID 34199813]
24. RPS27A+UBE2L3 complex activates BRAP [SIGNOR; PMID 34199813]
25. RPS27A+UBE2L5 complex activates BRAP [SIGNOR; PMID 34199813]
26. RPS27A+UBE2L6 complex activates BRAP [SIGNOR; PMID 34199813]
27. RPS27A+UBE2M complex activates BRAP [SIGNOR; PMID 34199813]
28. RPS27A+UBE2N complex activates BRAP [SIGNOR; PMID 34199813]
29. RPS27A+UBE2NL complex activates BRAP [SIGNOR; PMID 34199813]
30. RPS27A+UBE2Q1 complex activates BRAP [SIGNOR; PMID 34199813]
31. RPS27A+UBE2Q2 complex activates BRAP [SIGNOR; PMID 34199813]
32. RPS27A+UBE2R2 complex activates BRAP [SIGNOR; PMID 34199813]
33. RPS27A+UBE2S complex activates BRAP [SIGNOR; PMID 34199813]
34. RPS27A+UBE2T complex activates BRAP [SIGNOR; PMID 34199813]
35. RPS27A+UBE2U complex activates BRAP [SIGNOR; PMID 34199813]
36. RPS27A+UBE2V1 complex activates BRAP [SIGNOR; PMID 34199813]
37. RPS27A+UBE2V2 complex activates BRAP [SIGNOR; PMID 34199813]
38. RPS27A+UBE2W complex activates BRAP [SIGNOR; PMID 34199813]
39. RPS27A+UBE2Z complex activates BRAP [SIGNOR; PMID 34199813]
40. UBA52+UBE2A complex activates BRAP [SIGNOR; PMID 34199813]
41. UBA52+UBE2B complex activates BRAP [SIGNOR; PMID 34199813]
42. UBA52+UBE2C complex activates BRAP [SIGNOR; PMID 34199813]
43. UBA52+UBE2D1 complex activates BRAP [SIGNOR; PMID 34199813]
44. UBA52+UBE2D2 complex activates BRAP [SIGNOR; PMID 34199813]
45. UBA52+UBE2D3 complex activates BRAP [SIGNOR; PMID 34199813]
46. UBA52+UBE2D4 complex activates BRAP [SIGNOR; PMID 34199813]
47. UBA52+UBE2E1 complex activates BRAP [SIGNOR; PMID 34199813]
48. UBA52+UBE2E2 complex activates BRAP [SIGNOR; PMID 34199813]
49. UBA52+UBE2E3 complex activates BRAP [SIGNOR; PMID 34199813]
50. UBA52+UBE2G1 complex activates BRAP [SIGNOR; PMID 34199813]
51. UBA52+UBE2G2 complex activates BRAP [SIGNOR; PMID 34199813]
52. UBA52+UBE2H complex activates BRAP [SIGNOR; PMID 34199813]
53. UBA52+UBE2I complex activates BRAP [SIGNOR; PMID 34199813]
54. UBA52+UBE2J1 complex activates BRAP [SIGNOR; PMID 34199813]
55. UBA52+UBE2J2 complex activates BRAP [SIGNOR; PMID 34199813]
56. UBA52+UBE2K complex activates BRAP [SIGNOR; PMID 34199813]
57. UBA52+UBE2L3 complex activates BRAP [SIGNOR; PMID 34199813]
58. UBA52+UBE2L5 complex activates BRAP [SIGNOR; PMID 34199813]
59. UBA52+UBE2L6 complex activates BRAP [SIGNOR; PMID 34199813]
60. UBA52+UBE2M complex activates BRAP [SIGNOR; PMID 34199813]
61. UBA52+UBE2N complex activates BRAP [SIGNOR; PMID 34199813]
62. UBA52+UBE2NL complex activates BRAP [SIGNOR; PMID 34199813]
63. UBA52+UBE2Q1 complex activates BRAP [SIGNOR; PMID 34199813]
64. UBA52+UBE2Q2 complex activates BRAP [SIGNOR; PMID 34199813]
65. UBA52+UBE2R2 complex activates BRAP [SIGNOR; PMID 34199813]
66. UBA52+UBE2S complex activates BRAP [SIGNOR; PMID 34199813]
67. UBA52+UBE2T complex activates BRAP [SIGNOR; PMID 34199813]
68. UBA52+UBE2U complex activates BRAP [SIGNOR; PMID 34199813]
69. UBA52+UBE2V1 complex activates BRAP [SIGNOR; PMID 34199813]
70. UBA52+UBE2V2 complex activates BRAP [SIGNOR; PMID 34199813]
71. UBA52+UBE2W complex activates BRAP [SIGNOR; PMID 34199813]
72. UBA52+UBE2Z complex activates BRAP [SIGNOR; PMID 34199813]
73. UBB+UBE2A complex activates BRAP [SIGNOR; PMID 34199813]
74. UBB+UBE2B complex activates BRAP [SIGNOR; PMID 34199813]
75. UBB+UBE2C complex activates BRAP [SIGNOR; PMID 34199813]
76. UBB+UBE2D1 complex activates BRAP [SIGNOR; PMID 34199813]
77. UBB+UBE2D2 complex activates BRAP [SIGNOR; PMID 34199813]
78. UBB+UBE2D3 complex activates BRAP [SIGNOR; PMID 34199813]
79. UBB+UBE2D4 complex activates BRAP [SIGNOR; PMID 34199813]
80. UBB+UBE2E1 complex activates BRAP [SIGNOR; PMID 34199813]
81. UBB+UBE2E2 complex activates BRAP [SIGNOR; PMID 34199813]
82. UBB+UBE2E3 complex activates BRAP [SIGNOR; PMID 34199813]
83. UBB+UBE2G1 complex activates BRAP [SIGNOR; PMID 34199813]
84. UBB+UBE2G2 complex activates BRAP [SIGNOR; PMID 34199813]
85. UBB+UBE2H complex activates BRAP [SIGNOR; PMID 34199813]
86. UBB+UBE2I complex activates BRAP [SIGNOR; PMID 34199813]
87. UBB+UBE2J1 complex activates BRAP [SIGNOR; PMID 34199813]
88. UBB+UBE2J2 complex activates BRAP [SIGNOR; PMID 34199813]
89. UBB+UBE2K complex activates BRAP [SIGNOR; PMID 34199813]
90. UBB+UBE2L3 complex activates BRAP [SIGNOR; PMID 34199813]
91. UBB+UBE2L5 complex activates BRAP [SIGNOR; PMID 34199813]
92. UBB+UBE2L6 complex activates BRAP [SIGNOR; PMID 34199813]
93. UBB+UBE2M complex activates BRAP [SIGNOR; PMID 34199813]
94. UBB+UBE2N complex activates BRAP [SIGNOR; PMID 34199813]
95. UBB+UBE2NL complex activates BRAP [SIGNOR; PMID 34199813]
96. UBB+UBE2Q1 complex activates BRAP [SIGNOR; PMID 34199813]
97. UBB+UBE2Q2 complex activates BRAP [SIGNOR; PMID 34199813]
98. UBB+UBE2R2 complex activates BRAP [SIGNOR; PMID 34199813]
99. UBB+UBE2S complex activates BRAP [SIGNOR; PMID 34199813]
100. UBB+UBE2T complex activates BRAP [SIGNOR; PMID 34199813]
101. UBB+UBE2U complex activates BRAP [SIGNOR; PMID 34199813]
102. UBB+UBE2V1 complex activates BRAP [SIGNOR; PMID 34199813]
103. UBB+UBE2V2 complex activates BRAP [SIGNOR; PMID 34199813]
104. UBB+UBE2W complex activates BRAP [SIGNOR; PMID 34199813]
105. UBB+UBE2Z complex activates BRAP [SIGNOR; PMID 34199813]
106. UBC+UBE2A complex activates BRAP [SIGNOR; PMID 34199813]
107. UBC+UBE2B complex activates BRAP [SIGNOR; PMID 34199813]
108. UBC+UBE2C complex activates BRAP [SIGNOR; PMID 34199813]
109. UBC+UBE2D1 complex activates BRAP [SIGNOR; PMID 34199813]
110. UBC+UBE2D2 complex activates BRAP [SIGNOR; PMID 34199813]
111. UBC+UBE2D3 complex activates BRAP [SIGNOR; PMID 34199813]
112. UBC+UBE2D4 complex activates BRAP [SIGNOR; PMID 34199813]
113. UBC+UBE2E1 complex activates BRAP [SIGNOR; PMID 34199813]
114. UBC+UBE2E2 complex activates BRAP [SIGNOR; PMID 34199813]
115. UBC+UBE2E3 complex activates BRAP [SIGNOR; PMID 34199813]
116. UBC+UBE2G1 complex activates BRAP [SIGNOR; PMID 34199813]
117. UBC+UBE2G2 complex activates BRAP [SIGNOR; PMID 34199813]
118. UBC+UBE2H complex activates BRAP [SIGNOR; PMID 34199813]
119. UBC+UBE2I complex activates BRAP [SIGNOR; PMID 34199813]
120. UBC+UBE2J1 complex activates BRAP [SIGNOR; PMID 34199813]
121. UBC+UBE2J2 complex activates BRAP [SIGNOR; PMID 34199813]
122. UBC+UBE2K complex activates BRAP [SIGNOR; PMID 34199813]
123. UBC+UBE2L3 complex activates BRAP [SIGNOR; PMID 34199813]
124. UBC+UBE2L5 complex activates BRAP [SIGNOR; PMID 34199813]
125. UBC+UBE2L6 complex activates BRAP [SIGNOR; PMID 34199813]
126. UBC+UBE2M complex activates BRAP [SIGNOR; PMID 34199813]
127. UBC+UBE2N complex activates BRAP [SIGNOR; PMID 34199813]
128. UBC+UBE2NL complex activates BRAP [SIGNOR; PMID 34199813]
129. UBC+UBE2Q1 complex activates BRAP [SIGNOR; PMID 34199813]
130. UBC+UBE2Q2 complex activates BRAP [SIGNOR; PMID 34199813]
131. UBC+UBE2R2 complex activates BRAP [SIGNOR; PMID 34199813]
132. UBC+UBE2S complex activates BRAP [SIGNOR; PMID 34199813]
133. UBC+UBE2T complex activates BRAP [SIGNOR; PMID 34199813]
134. UBC+UBE2U complex activates BRAP [SIGNOR; PMID 34199813]
135. UBC+UBE2V1 complex activates BRAP [SIGNOR; PMID 34199813]
136. UBC+UBE2V2 complex activates BRAP [SIGNOR; PMID 34199813]
137. UBC+UBE2W complex activates BRAP [SIGNOR; PMID 34199813]
138. UBC+UBE2Z complex activates BRAP [SIGNOR; PMID 34199813]
139. USP15 (Ubiquitin carboxyl-terminal hydrolase 15) activates BRAP [Lit-BM-17, SIGNOR; PMID 23105109]
140. USP4 (Ubiquitin carboxyl-terminal hydrolase 4) activates BRAP [Lit-BM-17, SIGNOR; PMID 23105109]
141. Signalling regulators without a cited paper, each activates BRAP: NRAS [KEGG]
142. Signalling regulators without a cited paper, each inhibits BRAP: RRAS2 [KEGG]
143. Binding partners, no direction known: BRCA1 [HINT, HPRD, Lit-BM-17, SPIKE; PMID 8955125, 9497340, 16713569]; CNKSR1 [HPRD, SPIKE; PMID 14724641]; DDB1 [HPRD, SPIKE; PMID 10777491, 17145710]; EFHC1 [HINT, IntAct; PMID 25820252, 33961781]; HMG20A [BioGRID, HINT, Lit-BM-17; PMID 23707952, 25820252]; NUMA1 [HINT, Lit-BM-17; PMID 23707952, 25820252]; SYNE2 [HINT, Lit-BM-17; PMID 23707952, 25820252]; UBC [HINT, Lit-BM-17; PMID 25820252, 28190767, 28768733, 17550899]

Intercellular roles and location: intracellular